Automatic matches of the figure's words to Homo sapiens gene names (unchecked): C3, UNG, ATM, CRTC2
Automatic matches of the figure's words to Mus musculus gene names (unchecked): C3, su, Ung, Atm, Crtc2

Caption: Immunoglobulin class switch recombination (CSR) is initiated by transcription through the switch μ (Sμ) region and a downstream switch region to which switching will occur (shown here to be Sγ3). Activation-induced deaminase (AID) targets the non-template single-strand DNA (ssDNA), deaminating cytosine to form uridine. The proteins uracil-DNA glycosylase (UNG) and apurinic/apyrimidinic endonuclease 1 (APE1) of the base excision repair pathway then deglycosylate and excise the uridine to generate a single-strand nick. The same reaction occurs on the template strand, although less efficiently, and the formation of closely staggered nicks on the two DNA strands leads to a DNA double-strand break (DSB). Broken DNA ends from the two switch regions are then joined by either classical or alternative non-homologous end joining. CSR DSBs activate ataxia telangiectasia mutated (ATM), initiating a non-canonical DNA damage response (ncDDR) that regulates CSR and B cell differentiation. Phosphorylation of AID by ATM in response to CSR DSBs promotes the association of APE1 with AID, leading to more efficient nick formation. ATM activity promotes the association of the two switch regions with DSBs. ATM activates the kinase LKB1, which inhibits CREB-regulated transcription co-activator 2 (CRTC2), a transcriptional co-activator of cAMP-responsive element-binding protein 1 (CREB1), promoting a plasma cell genetic programme. cDDR, canonical DNA damage response; dsDNA, double-strand DNA; P, phosphorylation.
Paper: At the intersection of DNA damage and immune responses. Jeffrey J. Bednarski, et al. Nat Rev Immunol. 2019 Apr;19(4):231-242. PMC6438741, F6
Pathway figure: At the intersection of DNA damage and immune responses
